Medermycin biosynthetic gene cluster (DoBISCUIT) (part 1 of 2)

Organism: Streptomyces sp. AM-7161; strain AM-7161

Genes, in cluster order
- Medem_00010 (Medem_00010, AB103463 651-1, -): ORF P
- Medem_00020 (Medem_00020, AB103463 1181-648, -): ORF Q
  note: GTG start codon
  PMID 12855716: Cloning, sequencing and heterologous expression of the medermycin biosynthetic gene cluster of Streptomyces sp. AM-7161: towards comparative analysis of the benzoisochromanequinone gene clusters. (Microbiology. , 2003) Curator's comment: ORF Q: No relation?
- Medem_00030 (Medem_00030, AB103463 1918-1211, -): ORF R
  PMID 12855716: Cloning, sequencing and heterologous expression of the medermycin biosynthetic gene cluster of Streptomyces sp. AM-7161: towards comparative analysis of the benzoisochromanequinone gene clusters. (Microbiology. , 2003) Curator's comment: ORF R: No relation?
- Medem_00040 (Medem_00040, AB103463 3785-2091, -): ORF X
  PMID 12855716: Cloning, sequencing and heterologous expression of the medermycin biosynthetic gene cluster of Streptomyces sp. AM-7161: towards comparative analysis of the benzoisochromanequinone gene clusters. (Microbiology. , 2003) Curator's comment: ORF X: No relation?
- Medem_00050 (Medem_00050, AB103463 4718-4149, -): ORF Y
  PMID 12855716: Cloning, sequencing and heterologous expression of the medermycin biosynthetic gene cluster of Streptomyces sp. AM-7161: towards comparative analysis of the benzoisochromanequinone gene clusters. (Microbiology. , 2003) Curator's comment: ORF Y: No relation?
- med-ORF30 (Medem_00060, AB103463 5000-5680, +): putative transcriptional regulator. 4.1 transcriptional regulator
  PMID 12855716: Cloning, sequencing and heterologous expression of the medermycin biosynthetic gene cluster of Streptomyces sp. AM-7161: towards comparative analysis of the benzoisochromanequinone gene clusters. (Microbiology. , 2003) Curator's comment: entire medermycin(med) biosynthetic gene clusterの報告。 Streptomyces coelicolor CH999でmed clusterを発現してmedermycin産生を確認している。 ORF30: Repressor-response regulator 配列解析のみ。 必須のtranscriptional regulatorをコードすると推定されるjadR1のhomolog. Related Reference ACC Q56154 NITE Jado_00050 PmId PMID 11733141: A repressor-response regulator gene pair controlling jadomycin B production in Streptomyces venezuelae ISP5230. (Gene. , 2001) PMID 19423672: Autoregulation of antibiotic biosynthesis by binding of the end product to an atypical response regulator. (Proc Natl Acad Sci U S A. , 2009) PMID 20562102: "Pseudo" gamma-butyrolactone receptors respond to antibiotic signals to coordinate antibiotic biosynthesis. (J Biol Chem. , 2010) PMID 23832247: JadR and jadR2 act synergistically to repress jadomycin biosynthesis. (Sci China Life Sci. , 2013) Curator's comment: BLAST id55% Streptomyces venezuelae_jadR1 JadR1 -- [PMID:11733141](2001) abstract C末domainからOmpR-PhoB subfamilyのresponse regulatorsに分類。 jadR1の削除や破壊でjadomycin B非産生。 jadR1の追加コピーを導入すると、コピー数に応じたjadomycin B産生が見られた。 よってjadomycin生合成におけるpositive regulatorである。 -- [PMID:19423672](2009) OmpR-type "atypical" response regulatorsであるJadR1は自身を抑制するが、jadomycin B生合成genes(jadJ)の転写を活性化。 jadomycin BでJadR1活性は抑制。 jadomyci
- med-ORF26 (Medem_00070, AB103463 6358-5738, -): hypothetical protein. 5.4 hypothetical protein
  PMID 12855716: Cloning, sequencing and heterologous expression of the medermycin biosynthetic gene cluster of Streptomyces sp. AM-7161: towards comparative analysis of the benzoisochromanequinone gene clusters. (Microbiology. , 2003) Curator's comment: entire medermycin(med) biosynthetic gene clusterの報告。 Streptomyces coelicolor CH999でmed clusterを発現してmedermycin産生を確認している。 ORF26: Putative disulphide-forming protein 配列解析のみ。gra-ORF19 homolog. glutaredoxin/thioredoxin superfamilyのredox sensorsに見られるCXXC motifの保存あり。
- med-ORF25 (Medem_00080, AB103463 7951-6374, -): putative drug resistance transporter. 4.3 transport
  PMID 12855716: Cloning, sequencing and heterologous expression of the medermycin biosynthetic gene cluster of Streptomyces sp. AM-7161: towards comparative analysis of the benzoisochromanequinone gene clusters. (Microbiology. , 2003) Curator's comment: entire medermycin(med) biosynthetic gene clusterの報告。 Streptomyces coelicolor CH999でmed clusterを発現してmedermycin産生を確認している。 ORF25: Transmembrane transport protein 配列解析のみ。 med cluster内で唯一のtransporter候補。 Related Reference ACC A5H8A5 PmId PMID 17470656: Transferable resistance to aminoglycosides by methylation of G1405 in 16S rRNA and to hydrophilic fluoroquinolones by QepA-mediated efflux in Escherichia coli. (Antimicrob Agents Chemother. , 2007) PMID 17548499: New plasmid-mediated fluoroquinolone efflux pump, QepA, found in an Escherichia coli clinical isolate. (Antimicrob Agents Chemother. , 2007) Curator's comment: Blast 63rd, id46%, 3e-87 E.coli_pef(qepA) Plasmid efflux fluoroquinolone(Quinolone efflux pump) --- [PMID:17470656](2007) qepA geneを含んだtransconjugantでefflux pump inhibitorを使用するとnorfloxacin蓄積上昇。 -- [PMID:17548499](2007) qepAを含むE.coli transformantでnorfloxacin, ciprofloxacin, and enrofloxacinへの抵抗性レベル上昇。 norfloxacinの細胞内蓄積はqepA発現E.coli transformantで減少するが、efflux pump inhibitorで取り消された。 ACC Q939A4 PmId PMID 12937892: Repressed multidrug resistance genes in Streptomyces lividans. (Arch Microbiol. , 2003) Curator's comment: Blast 94th, id44%, 5e-82 Streptomyces lividans_ebrC Multidrug resistance efflux protein ebrCが全長でないプラスミドではet
- med-ORF29 (Medem_00090, AB103463 8973-7948, -): putative oxidoreductase. 5.1 general function
  note: GTG start codon
  PMID 12855716: Cloning, sequencing and heterologous expression of the medermycin biosynthetic gene cluster of Streptomyces sp. AM-7161: towards comparative analysis of the benzoisochromanequinone gene clusters. (Microbiology. , 2003) Curator's comment: entire medermycin(med) biosynthetic gene clusterの報告。 Streptomyces coelicolor CH999でmed clusterを発現してmedermycin産生を確認している。 ORF29: enoyl reductase 配列解析のみ。actVI-ORF2 homologue. act clusterでの提唱[PMID: 10805574]を参照している。 Related Reference ACC Q59I44 PmId PMID 15781461: 2-Haloacrylate reductase, a novel enzyme of the medium chain dehydrogenase/reductase superfamily that catalyzes the reduction of a carbon-carbon double bond of unsaturated organohalogen compounds. (J Biol Chem. , 2005) Curator's comment: Blast 164th, id35%, 2e-32 Burkholderia sp. WS_caa43 2-haloacrylate reductase CAA43 geneは2-chloroacrylate存在下で細胞が成長するとき、誘導的に合成された。精製されたCAA43 proteinはE.coliで強発現され、 2-chloroacrylateのC-C二重結合のNADPH-dependentな分解を触媒し、(S)-2-chloropropionateを生成した。 反応前と後の物質量の変化をモニタ。精製の際に活性測定もあり。 E.coliのNADPH-dependent quinone oxidoreductaseと配列は似ているが、1,4-benzoquinone と 1,4-naphthoquinoneでCAA43は働かない。 ACC Q53927 NITE Actino_00040 PmId PMID 7929165: DNA sequence and functions of the actVI region of the actinorhodin biosynthetic gene cluster of Streptomyces coelicolor A3(2). (J Biol Chem. , 1994) PMID 10805574: Chemical characterisation of disruptants of the Streptomyces coelicolor A3(2) actVI genes involved in actinorhodin biosynthesis. (J Antibiot (Tokyo). , 2000) Cura
- med-ORF28 (Medem_00100, AB103463 9056-9697, +): putative TetR family transcriptional regulator. 4.1 transcriptional regulator
  PMID 12855716: Cloning, sequencing and heterologous expression of the medermycin biosynthetic gene cluster of Streptomyces sp. AM-7161: towards comparative analysis of the benzoisochromanequinone gene clusters. (Microbiology. , 2003) Curator's comment: entire medermycin(med) biosynthetic gene clusterの報告。 Streptomyces coelicolor CH999でmed clusterを発現してmedermycin産生を確認している。 ORF28: (putative) Tet-R family transcriptional regulator 配列解析のみ。 Family/Domain FD IPR001647 Curator's comment: [IPR001647] Transcription regulator, TetR-like, DNA-binding, bacterial/archaeal (Domain)
- med-ORF27 (Medem_00110, AB103463 10785-9739, -): hypothetical protein. 5.4 hypothetical protein
  note: TTG start codon
  PMID 12855716: Cloning, sequencing and heterologous expression of the medermycin biosynthetic gene cluster of Streptomyces sp. AM-7161: towards comparative analysis of the benzoisochromanequinone gene clusters. (Microbiology. , 2003) Curator's comment: entire medermycin(med) biosynthetic gene clusterの報告。 Streptomyces coelicolor CH999でmed clusterを発現してmedermycin産生を確認している。 ORF27: Unknown 配列解析のみ。 Streptomyces antibiotic gene clustersにある‘unknown’ genesの産物に部分的に似ている。
- med-ORF23 (Medem_00120, AB103463 11211-11486, +): polyketide synthase acyl carrier protein subunit. type II PKS; 1.1 PKS
  domain order (lower case is inactive): ACP
  PMID 12855716: Cloning, sequencing and heterologous expression of the medermycin biosynthetic gene cluster of Streptomyces sp. AM-7161: towards comparative analysis of the benzoisochromanequinone gene clusters. (Microbiology. , 2003) Curator's comment: entire medermycin(med) biosynthetic gene clusterの報告。 Streptomyces coelicolor CH999でmed clusterを発現してmedermycin産生を確認している。 ORF23: Acyl carrier protein (ACP)[PKS] 配列解析のみ。actI-ORF3 homolog. KS-CLFとACPは20kbp離れている。 Related Reference ACC Q56165 NITE Jado_00100 PmId PMID 7881555: Cloning and characterization of polyketide synthase genes for jadomycin B biosynthesis in Streptomyces venezuelae ISP5230. (Microbiology. , 1994) PMID 9224566: Iterative type II polyketide synthases, cyclases and ketoreductases exhibit context-dependent behavior in the biosynthesis of linear and angular decapolyketides. (Chem Biol. , 1997) Curator's comment: Blast 2nd, id66%, 1e-25 Streptomyces venezuelae_acp Acyl carrier protein [DoBISCUIT]polyketide synthase acyl carrier protein subunit_jadC -- [PMID: 7881555](1994) ORF3(=JadC)は配列解析からtype II PKSのACPであると提唱されている。 ORF2-ORF4領域を含んだplasmidの染色体DNAへの組み込みは、jadomycin B産生を激しく抑制したが、成長や胞子色素沈着には影響なし。 -- [PMID: 9224566](1997) minimal PKS + KR + CYCをjadomycin, daunorubicin, tetracenomycinのgenesで構成し、そのplasmid発現株での産物を解析。 jadCもACPとして使用されている。
- med-ORF24 (Medem_00130, AB103463 11536-12252, +): putative phosphopantetheinyl transferase. 1.4 Other
  note: GTG start codon
  PMID 12855716: Cloning, sequencing and heterologous expression of the medermycin biosynthetic gene cluster of Streptomyces sp. AM-7161: towards comparative analysis of the benzoisochromanequinone gene clusters. (Microbiology. , 2003) Curator's comment: entire medermycin(med) biosynthetic gene clusterの報告。 Streptomyces coelicolor CH999でmed clusterを発現してmedermycin産生を確認している。 ORF24: Phosphopantetheinyl transferase 配列解析のみ。med-ORF24タンパクはphosphopantetheinyl transferaseをコードすると提唱されているjadM産物に似ている。 JadMは、jadomycin B生合成でholo-ACP synthaseとして機能するとされる。 gra-ORF32は、med-ORF24やjadMのfamilyに属する。 Related Reference ACC Q9L7M4 NITE Jado_00180 PmId PMID 11390684: Cloning and functional analysis of a phosphopantetheinyl transferase superfamily gene associated with jadomycin biosynthesis in Streptomyces venezuelae ISP5230. (Microbiology. , 2001) Curator's comment: Blast 4th, id57%, 1e-43, gapあり Streptomyces venezuelae_jadM Phosphopantetheinyl transferase jadomycin B 生産菌Streptomyces venezuelae ISP5230にあるjadMをE.coliにて発現、クローニング。 jadM欠損株は、jadomycin生産がwild-typeの2-5%程度に落ちた。 また、この欠損株の生育は良く、chloramphenicolの生産には変化がなかったことから、jadMがコードしているholo-ACP synthaseはjadomycin B合成の初期段階に関与しているのではないかと言っている。 holo-ACP synthaseであるというのは配列解析(その他PPTaseとのalignment、系統樹)から。 ACC Q9RFL1 NITE Myxo_00010 PmId PMID 10601310: New lessons for combinatorial biosynthesis from myxobacteria. The myxothiazol biosynthetic gene cluster of Stigmatella aurantiaca DW4/3-1. (J Biol Chem. , 1999) PMID 11134965: The mtaA gene of the myxothiazol biosynthetic 
- med-ORF22 (Medem_00140, AB103463 12287-13903, +): putative acyl-CoA carboxylase beta subunit. 5.1 general function
  note: GTG start codon
  PMID 12855716: Cloning, sequencing and heterologous expression of the medermycin biosynthetic gene cluster of Streptomyces sp. AM-7161: towards comparative analysis of the benzoisochromanequinone gene clusters. (Microbiology. , 2003) Curator's comment: entire medermycin(med) biosynthetic gene clusterの報告。 Streptomyces coelicolor CH999でmed clusterを発現してmedermycin産生を確認している。 ORF22: Decarboxylase(starter) 配列解析のみ。 acyl-CoA decarboxylase genesに似たJadN, LanPとhomolog. Related Reference ACC O86517 PmId PMID 11526020: Role of an essential acyl coenzyme A carboxylase in the primary and secondary metabolism of Streptomyces coelicolor A3(2). (Appl Environ Microbiol. , 2001) PMID 12048195: Kinetic and structural analysis of a new group of Acyl-CoA carboxylases found in Streptomyces coelicolor A3(2). (J Biol Chem. , 2002) Curator's comment: Blast 10th, id85%, 0.0 Streptomyces coelicolor_SCO5535 Putative carboxyl transferase AccB --- [PMID:11526020](2001) 論文で示されているAL031124は、AL939124で置換されている。 このfragmentに含まれるcarboxyl transferaseはこのORFのみ。 周りの並びも論文のfigureに一致するので、論文中のAccBがこのentryに相当すると判断した。 propionyl-CoA carboxylase(PCC)のbeta subunit pccBを使って、accBE genesをクローニング。 異種性発現でacyl-CoA carboxylase (ACCase)活性を確認。 --- [PMID:12048195](2002) S.coelicolor由来の2つのacyl-CoA carboxylasesを精製されたcomponentで再構成。 新しいepsilon subunit(PccE, AccE)があると活性がとても良い。 propionyl-CoA carboxylase(PCC) complex: AccA2 + PccB + PccE acetyl-CoA carboxylase(ACC) complex: AccA2 + AccB + AccE ACCは基質特異性がゆるく、acetyl-, propionyl-, and butyryl-CoAへの特異
- med-ORF19 (Medem_00150, AB103463 13942-14898, +): putative cyclase/dehydratase. 1st ring; 3.4 other modification
  PMID 12855716: Cloning, sequencing and heterologous expression of the medermycin biosynthetic gene cluster of Streptomyces sp. AM-7161: towards comparative analysis of the benzoisochromanequinone gene clusters. (Microbiology. , 2003) Curator's comment: entire medermycin(med) biosynthetic gene clusterの報告。 Streptomyces coelicolor CH999でmed clusterを発現してmedermycin産生を確認している。 ORF19: First ring aromatase(ARO) 配列解析のみ。actVII homolog. KS, CLPとは離れて位置しているACPの近くにある。 Related Reference ACC Q54221 NITE Griseu_00050 PmId PMID 8169211: Cloning, sequencing, and analysis of the griseusin polyketide synthase gene cluster from Streptomyces griseus. (J Bacteriol. , 1994) PMID 9195917: Domain analysis of the molecular recognition features of aromatic polyketide synthase subunits. (J Biol Chem. , 1997) PMID 10467128: Heterologous expression, purification, reconstitution and kinetic analysis of an extended type II polyketide synthase. (Chem Biol. , 1999) Curator's comment: Blast 4th, id58%, 2e-99 Streptomyces griseus Putative cyclase/dehydrase --- [PMID:8169211](1994) griseusin PKS gene clusterの報告。 ORF4 for a cyclase-dehydrase actVII領域との比較によりcyclaseと推定される。 act PKS genesに対応しているORF1-ORF4までの5ORFsを2回組み換えしてermEにすると、griseucinA, Bを産生しない。 -- [PMID:9195917](1997) TcmN-N末monodomain ARO/CYCとdidomain ARO/CYCsとの組み合わせで産物解析。 monodomain ARO/CYCsは配列はとても似ているのに、didomain ARO/CYCsのN末domainの代わりをできない。 didomain actinorhodin or griseusin ARO/CYCは、N末domainもC末domainも、それぞれ単独発現ではaromatase活性がない。 gris ARO/CYCのC末domainはaromtase活性がない
- med-ORF20 (Medem_00160, AB103463 14936-16066, +): putative NDP-hexose C-3 aminotransferase. angolosamine; 2.3 modification addition of sugar moiety; EC 2.6.1.-
  PMID 12855716: Cloning, sequencing and heterologous expression of the medermycin biosynthetic gene cluster of Streptomyces sp. AM-7161: towards comparative analysis of the benzoisochromanequinone gene clusters. (Microbiology. , 2003) Curator's comment: entire medermycin(med) biosynthetic gene clusterの報告。 Streptomyces coelicolor CH999でmed clusterを発現してmedermycin産生を確認している。 ORF20: NDP-deoxyhexose 3-aminotransferase 配列解析のみ。dnrJ homolog. medermycinのdeoxysugarであるangolosamine生合成経路で、 NDP-3,4-diketo-2,6-dideoxyglucose → NDP-3-amino-4-keto-2,3,6-trideoxyglucose へのC-3 aminotransferが割り当てられている。 Related Reference ACC Q2PC67 NITE Rubra_00230 PmId PMID 16614891: Functional characterization of ketoreductase (rubN6) and aminotransferase (rubN4) genes in the gene cluster of Streptomyces achromogenes var. rubradiris. (Biotechnol Lett. , 2006) Curator's comment: Blast 10th, id76%, 1e-164 Streptomyces achromogenes subsp. rubradiris_rubN4 Putative aminotransferase [Rubra_00230]NDP-hexose 3-aminotransferase abstract: rubN6 and rubN4をHis-tagged fusion proteinsとしてE.coliで異種性に発現。 それぞれのTDP-glucose 4-ketoreductase and TDP-glucose 3-aminotransferaseの機能性を、in vitro enzyme assayによって検証。 ACC Q9F837 NITE Megalo_00050 PmId PMID 16514147: In vivo characterization of the dTDP-D-desosamine pathway of the megalomicin gene cluster from Micromonospora megalomicea. (Microbiology. , 2006) PMID 20418422: TDP-L-megosamine biosynthesis pathway elucidation and megalomicin a production in Escherichia coli. (Appl Environ Microb
- med-ORF18 (Medem_00170, AB103463 16063-17127, +): putative glucose-1-phosphate thymidylyltransferase putative dTDP-glucose synthase. 2.3 modification addition of sugar moiety; EC 2.7.7.24
  PMID 12855716: Cloning, sequencing and heterologous expression of the medermycin biosynthetic gene cluster of Streptomyces sp. AM-7161: towards comparative analysis of the benzoisochromanequinone gene clusters. (Microbiology. , 2003) Curator's comment: entire medermycin(med) biosynthetic gene clusterの報告。 Streptomyces coelicolor CH999でmed clusterを発現してmedermycin産生を確認している。 ORF18: NDP-1-glucose synthase 配列解析のみ。 gra-ORF16 homolog. Related Reference ACC Q2HR55 NITE Sch475_00270 PmId PMID 18051285: Cloning and expression of glucose-1-phosphate thymidylyltransferase gene (schS6) from Streptomyces sp. SCC-2136. (J Microbiol Biotechnol. , 2007) Curator's comment: Blast 4th, id65%, 1e-129 Streptomyces sp. SCC 2136_schS6 Putative dNDP-glucose synthetase schS6をE.coliで発現、精製、酵素活性測定。 glucose-1-phosphate thymidylyltransferase活性を示す。 dTTP + alpha-D-glucose-1-phosphate → dTDP-D-glucose + pyrophosphate
- med-ORF17 (Medem_00180, AB103463 17124-18125, +): putative dTDP-glucose 4,6-dehydratase. 2.3 modification addition of sugar moiety; EC 4.2.1.46
  PMID 12855716: Cloning, sequencing and heterologous expression of the medermycin biosynthetic gene cluster of Streptomyces sp. AM-7161: towards comparative analysis of the benzoisochromanequinone gene clusters. (Microbiology. , 2003) Curator's comment: entire medermycin(med) biosynthetic gene clusterの報告。 Streptomyces coelicolor CH999でmed clusterを発現してmedermycin産生を確認している。 ORF17: NDP-glucose-4,6-dehydratase 配列解析のみ。 gra-ORF17 homolog. Related Reference ACC Q56173 NITE Grana_00110 PmId PMID 7476861: Identification of Streptomyces violaceoruber Tu22 genes involved in the biosynthesis of granaticin. (Mol Gen Genet. , 1995) PMID 9831526: The granaticin biosynthetic gene cluster of Streptomyces violaceoruber Tu22: sequence analysis and expression in a heterologous host. (Chem Biol. , 1998) Curator's comment: Blast 27th, id64%, 1e-115 Streptomyces violaceoruber_graE(gra-orf17) dTDP-glucose 4,6-dehydratase (EC 4.2.1.46) -- [PMID: 7476861](1995) abstract ORF2はstrEに似ている。 E.coliでORF2を発現させると、dTDP-glucose→dTDP-4-keto-6-deoxy-D-glucoseへの変換を触媒することができた(controlの5倍)。 よって、ORF2はdTDP-glucose dehydrataseをコードする。 -- [PMID: 9831526](1998) gra cluster genesのまとめ。renameあり。 ORF2→ORF17 ORF3→ORF16
- med-ORF16 (Medem_00190, AB103463 18122-19561, +): putative NDP-hexose 2,3-dehydratase. angolosamine; 2.3 modification addition of sugar moiety
  note: GTG start codon
  PMID 12855716: Cloning, sequencing and heterologous expression of the medermycin biosynthetic gene cluster of Streptomyces sp. AM-7161: towards comparative analysis of the benzoisochromanequinone gene clusters. (Microbiology. , 2003) Curator's comment: entire medermycin(med) biosynthetic gene clusterの報告。 Streptomyces coelicolor CH999でmed clusterを発現してmedermycin産生を確認している。 ORF16: NDP-deoxyglucose-2,3-dehydratase 配列解析のみ。gra-orf27 homolog. deoxysugar生合成での共通ステップ glucose-1-P → EC 2.7.7.24 → EC 4.2.1.46 → dTDP-4-keto-6-deoxyglucose に続く2,3-dehydrationが、angolosamine生合成の提唱経路で割り当てられている。 Related Reference ACC Q845B8 PmId PMID 12889805: Functional identification of rub52 gene involved in the biosynthesis of rubradirin. (Biotechnol Lett. , 2003) Curator's comment: Blast 13th, id62%, 1e-147 Streptomyces achromogenes_rub52 DTDP-glucose-2,3-dehydratase Streptomyces achromogenes var. nibradiris NRRL3061のrub52を、E.coliで可溶性His-tagged fusion proteinとして発現。in vitro enzyme assayからthymidine diphospho-4-keto-6-deoxyglucoseのC-2 deoxygenation機能性が割り当てられた。 ACC Q9ALN6 NITE Spino_00070 PmId PMID 18345667: In vitro characterization of the enzymes involved in TDP-D-forosamine biosynthesis in the spinosyn pathway of Saccharopolyspora spinosa. (J Am Chem Soc. , 2008) Curator's comment: Blast 40th, id51%, 1e-119 Saccharopolyspora spinosa_spnO Probable NDP-hexose-2,3-dehydratase [Spino_00070]dTDP-4-keto-6-deoxyglucose 2,3-dehydratase Forosamine合成の初期段階で NDP-4-keto-6-deoxy-glucoseの2,3位の脱水反応を行う。 dTDP-4-keto-6-deoxy-D-
- med-ORF15 (Medem_00200, AB103463 19612-20334, +): putative NDP-hexose N,N-dimethyltransferase. angolosamine; 2.3 modification addition of sugar moiety; EC 2.1.1.-
  PMID 12855716: Cloning, sequencing and heterologous expression of the medermycin biosynthetic gene cluster of Streptomyces sp. AM-7161: towards comparative analysis of the benzoisochromanequinone gene clusters. (Microbiology. , 2003) Curator's comment: entire medermycin(med) biosynthetic gene clusterの報告。 Streptomyces coelicolor CH999でmed clusterを発現してmedermycin産生を確認している。 ORF15: N-methyl transferase 配列解析のみ。snogX homolog. medermycinのdeoxysugarであるangolosamine生合成経路で、 NDP-3-amino-2,3,6-trideoxyglucose → NDP-angolosamine へのC-3 N,N-dimethylationが割り当てられている。 Related Reference ACC Q9ZGH6 NITE Pikro_00100 PmId PMID 9770448: A gene cluster for macrolide antibiotic biosynthesis in Streptomyces venezuelae: architecture of metabolic diversity. (Proc Natl Acad Sci U S A. , 1998) PMID 12119032: Expression, purification, and characterization of two N,N-dimethyltransferases, tylM1 and desVI, involved in the biosynthesis of mycaminose and desosamine. (Biochemistry. , 2002) Curator's comment: Blast 9th, id52%, 2e-59 Streptomyces venezuelae_desVI N,N-dimethyltransferase --- [PMID: 9770448](1998) 12員環骨格を持つMethymycin and Neomethymycinと、14員環骨格を持つNarbomycin and Pikromycinの生合成で共有されるclusterの同定。 DesVI: N,N-Dimethyltransferase desI, desII, desIII, desIV, desV, desVI, and desVIII はdeoxysugar生合成を担う。 desVI のDeletion/replacement mutationにより、methymycin, neomethymycin, narbomycin, and pikromycinは非産生。それらのaglyconeである10-deoxymethynolide and narbonolideを蓄積。 --- [PMID: 12119032](2002)abstract N,N-dimethyltransferases